MNXR174234: polysaccharide deacetylase (misleading)

Reaction: acetate + CPD-8572 = CPD-8573 + H2O
Not balanced or not checked.
EC numbers: 3.1.1.58 (N-acetylgalactosaminoglycan deacetylase)

The same reaction in each source database:
- ModelSEED rxn17776 (polysaccharide deacetylase (misleading); 3.1.1.58-RXN.c; N-acetyl galactosaminoglycan deacetylase; N-acetyl-D-galactosaminoglycan acetylhydrolase; N-acetylgalactosaminoglycan deacetylase; Vi-polysaccharide deacetylase): H2O + CPD-8573 = Acetate + H+ + CPD-8572
